Pathway figure: Alpha-linolenic acid (ALA)
Paper: The Antitumor Effects of α-Linolenic Acid. Huirong Yan, et al. J Pers Med. 2024 Mar;14(3). PMC10971543, F1

Caption: Overview of α-linolenic acid (ALA). Molecular structure of ALA and the in vivo metabolic pathway by which n-3 polyunsaturated fatty acids (n-3 PUFAs) are generated from ALA. The colors in the figure are intended to emphasize the members of n-3 PUFAs. The vertical arrow represents the metabolism of ALA to other n-3 PUFAs in vivo; Arrows in other directions represent different dietary sources of n-3 PUFAs
